Pathogenic signaling pathways in ALK+ ALCL () represents deregulated T-cell receptor signaling pathways mediated by NPM::ALK
Updates in pathobiological aspects of anaplastic large cell lymphoma. Rui Wu, et al. Front Oncol. 2023;13(25):1241532. PMC10556522, F1

Schematic representation of pathogenic signaling pathways in ALK+ ALCL () represents deregulated T-cell receptor signaling pathways mediated by NPM::ALK. () represents deregulated cell proliferation and apoptosis signaling pathways mediated by NPM::ALK. () represents deregulated cellular metabolism signaling pathways mediated by NPM::ALK. () represents deregulated genomic stability signaling pathways mediated by NPM::ALK. () represents deregulated epigenetic regulation signaling pathway mediated by NPM::ALK. () represents deregulated miRNA repertoire by NPM::ALK. () represents immune evasion mechanisms mediated by NPM::ALK. () represents deregulated cytokine signaling mediated by NPM::ALK. () represents deregulated proteolytic signaling mediated by NPM::ALK.

Automatic matches of the figure's words to Homo sapiens gene names (unchecked): TAM, LCK, FYN, ITK, DUSP22, CD244, ICOS, CD48, BAD, MTOR, ACLY, SQLE, ALK, STAT3, HDAC2, MSH2, HDAC1, MECP2, DNMT1, MSH3, STAT1, IL7, IL6, IL10, IL9, IL13, IL4, OSM, IL22, IL17F, IL26, IL23R, GATA3, LEF1, BCL11B, MIR708
